# geranyl-diphosphate diphosphate-lyase (cyclizing; tricyclene-forming)
KEGG reaction R09961

Equation
Geranyl diphosphate <=> Tricyclene + Diphosphate

Compounds
* Diphosphate (C00013, H4P2O7)
* Geranyl diphosphate (C00341, C10H20O7P2)
* Tricyclene (C20241, C10H16)

Substrate-product pairs
* Geranyl diphosphate / Tricyclene (RC02760)

Enzymes
* tricyclene synthase (EC 4.2.3.105)

Cross-references
* RHEA: 32690
